Relations of Homo sapiens CTCFL in Comparative Toxicogenomics Database, through Pathway Commons
Gene-to-gene relations here were derived automatically, often by joining two papers through a shared chemical. They need not mean that one gene acts on the other.

CTCFL has its expression controlled by NOG [PMID 27188386].
CTCFL has its state changed by CXCL8 [PMID 25435355, 28238931]; HSPA1A [PMID 25435355, 31730894].
CTCFL is affected by 5-aza-2'-deoxycytidine [PMID 17957795, 21856257]; Aflatoxin B2 alpha [PMID 30157460]; Arsenic [PMID 25304211]; CGP 52608 [PMID 28238834]; benzo[a]pyrene [PMID 25435355, 27901495, 30157460]; benzo[e]pyrene [PMID 30157460]; carbamazepine [PMID 25979313]; cyclosporin A [PMID 27989131]; dorsomorphin [PMID 27188386]; entinostat [PMID 27188386]; methapyrilene [PMID 30157460]; p-chloromercuribenzoic acid [PMID 27188386]; valproic acid [PMID 25979313, 28001369].
CTCFL is in a complex with RORA.